Valienone 7-phosphate <=> Validone 7-phosphate
KEGG reaction R11236

[Equation]
Valienone 7-phosphate <=> Validone 7-phosphate

[Compounds]
Valienone 7-phosphate (C17697, C7H11O8P)
Validone 7-phosphate (C21218, C7H13O8P)

[Substrate-product pairs]
Valienone 7-phosphate / Validone 7-phosphate (RC03399)

[Pathways]
Acarbose and validamycin biosynthesis (map00525)
Metabolic pathways (map01100)
Biosynthesis of secondary metabolites (map01110)

[Modules]
Validamycin A biosynthesis, sedoheptulopyranose-7P => validamycin A (M00815)

[Orthologs]
cyclitol reductase (valN, K20434)

[Comment]
unclear reaction
